MNXR200775: L-cysteine--[L-cysteinyl-carrier protein] ligase

Reaction: holo-[peptidyl-carrier protein] (MNXM1090317) + ATP (MNXM3) + L-cysteine (MNXM738068) = diphosphate (MNXM11) + L-cysteinyl-[peptidyl-carrier protein] (MNXM1563205) + AMP (MNXM728294)
Not balanced or not checked.
EC numbers: 6.2.1.69 (L-cysteine--[L-cysteinyl-carrier protein] ligase)

The same reaction in each source database:
- Rhea 61680: holo-[peptidyl-carrier protein] + L-cysteine + ATP = L-cysteinyl-[peptidyl-carrier protein] + AMP + diphosphate
